Organism: Homo sapiens
Source: DIANA-TarBase

Experimentally supported targets (14):
ATP1B1, BTBD7, CRY2, DDX17, FBXO48, HMG20A, IRF8, KLF6, PCMTD2, PEX2, RARS1, SLC71A2, TMEM170A, TMOD3

microRNA: hsa-miR-3667-5p
